A KEGG ortholog group

## Diseases
* Retinitis pigmentosa (H00527)

## Functional classification
* KEGG Orthology (KO) > Brite Hierarchies > Protein families: signaling and cellular processes > Cilium and associated proteins
* Cilium and associated proteins > Primary cilia and associated proteins > Other primary cilia associated proteins

Name of this ortholog: UPF0606 protein KIAA1549
KEGG ortholog K28284
Symbol: KIAA1549

## Genes in model organisms
* Homo sapiens (human): KIAA1549
* Mus musculus (house mouse): D630045J12Rik
* Rattus norvegicus (rat): Kiaa1549
* Danio rerio (zebrafish): si:dkeyp-27e10.3, si:ch211-1e14.1

## References
* Jones DT et al. Tandem duplication producing a novel oncogenic BRAF fusion gene defines the majority of pilocytic astrocytomas. Cancer Res 68:8673-7 (2008) PMID:18974108
